superpathway of UDP-glucose-derived O-antigen building blocks biosynthesis

Organisms with evidence: Escherichia coli str. K-12 substr. MG1655, Aspergillus fumigatus, Mycobacterium tuberculosis H37Rv, Streptococcus thermophilus, Homo sapiens, Aspergillus fumigatus Af293, Bacillus subtilis subsp. subtilis str. 168, Arabidopsis thaliana, Aspergillus nidulans, Saccharomyces cerevisiae, Bacillus subtilis, Pseudomonas aeruginosa, Bifidobacterium longum, Lactococcus lactis, Solanum tuberosum, Yersinia enterocolitica (type O:8), Mus musculus, Lathyrus oleraceus, Staphylococcus aureus, Leishmania major, Mycoplasmoides pneumoniae M129, Haloferax volcanii, Cucumis melo, Streptococcus pneumoniae, Nicotiana tabacum
Source: MetaCyc
The source copy stores no step order; order and directions below are inferred from shared metabolites.

Identifier: PWY-7328
Pathway class: UDP-sugar Biosynthesis
Sub-pathways: UDP-alpha-D-glucuronate biosynthesis (from UDP-glucose); UDP-alpha-D-galactose biosynthesis; UDP-alpha-D-glucose biosynthesis; UDP-alpha-D-galacturonate biosynthesis I (from UDP-D-glucuronate)
Expected taxonomic range: Bacteria

Reactions in order:
1. UDP-α-D-galactofuranose <=> UDP-α-D-galactose (EC 5.4.99.9; GALPMUT-RXN)
   enzyme: UDP-galactopyranose mutase [Escherichia coli], encoded by glf (b2036); cofactors: FAD; inhibited by UDP-[3-F]galactofuranose (irreversible); located in cytosol
   enzyme: UDP-galactopyranose mutase [Aspergillus fumigatus], encoded by ugmA (Q4W1X2); cofactors: FAD, NAD(P)H
   enzyme: UDP-galactopyranose mutase [Mycobacterium tuberculosis], encoded by glf (Rv3809c); cofactors: FAD
2. UDP-α-D-galactose <=> UDP-α-D-glucose (EC 5.1.3.2; UDPGLUCEPIM-RXN)
   enzyme: UDP-glucose-4-epimerase [Streptococcus thermophilus], encoded by galE (P21977)
   enzyme: UDP-galactose 4-epimerase [Homo sapiens], encoded by GALE (Q14376); cofactors: NAD+
   enzyme: UDP-glucose 4-epimerase [Escherichia coli], encoded by galE (b0759); cofactors: NAD+; inhibited by UMP (competitive), UDP-α-D-fucopyranose (competitive), 8-anilinonaphthalenesulfonate (competitive), p-(bromoacetamido)phenyl uridyl pyrophosphate (irreversible), P1-uridyl-P2-phenyl diphosphate (competitive), uridine-5'-diphosphate chloroacetol, uridine-5'-diphosphate bromoacetol, P1-uridyl-P2-methyl diphosphate; located in cytosol
   enzyme: UDP-glucose 4-epimerase [Aspergillus fumigatus], encoded by uge5 (Q4WV46)
   enzyme: UDP-galactose 4-epimerase [Mycobacterium tuberculosis], encoded by galE1 (Rv3634c); cofactors: NAD+; located in cytosol, inner membrane (sensu Actinobacteria)
   enzyme: UDP-galactose 4-epimerase [Bacillus subtilis], encoded by galE (BSU38860)
   enzyme: UDP-D-glucose/UDP-D-galactose 4-epimerase [Arabidopsis thaliana], encoded by UGE1 (At1g12780); cofactors: NAD+; inhibited by NADPH, UDP, UDP-α-D-glucuronate, UDP-L-arabinose, NADH, UDP-N-acetyl-α-D-glucosamine, UDP-α-D-xylose
   enzyme: UDP-galactose 4-epimerase, gene not recorded; cofactors: NAD+; inhibited by NADH (competitive)
   enzyme: UDP-glucose 4-epimerase [Emericella nidulans], encoded by ugeA (C8VAU8); located in cytoplasm
3. D-glucopyranose 6-phosphate <=> α-D-glucopyranose 1-phosphate (EC 5.4.2.2; PHOSPHOGLUCMUT-RXN)
   enzyme: phosphoglucomutase [Saccharomyces cerevisiae], encoded by PGM2 (YMR105C); inhibited by Li+
   enzyme: phosphoglucomutase [Homo sapiens], encoded by PGM2 (MSTP006)
   enzyme: phosphoglucomutase [Arabidopsis thaliana], encoded by PGM (At5g51820)
   enzyme: phosphoglucomutase [Saccharomyces cerevisiae], encoded by PGM1 (YKL127W)
   enzyme: α-phosphoglucomutase [Bacillus subtilis], encoded by pgcA (BSU09310)
   enzyme: phosphoglucomutase [Pseudomonas aeruginosa], encoded by algC (PA5322); cofactors: Mg2+
   enzyme: α-phosphoglucomutase, gene not recorded (protein StpPGM)
   enzyme: phosphoglucomutase [Homo sapiens], encoded by PGM2 (MSTP006); activated by Mg2+ (allosteric)
   enzyme: phosphoglucomutase [Escherichia coli], encoded by pgm (b0688); cofactors: Mg2+; activated by α-glucose 1,6-bisphosphate, L-cysteine; inhibited by acetyl-CoA (noncompetitive), GTP (noncompetitive), Be2+, p-chloromercuribenzoate, α-glucose 1,6-bisphosphate (competitive), Mn2+, Fe2+, dTDP (noncompetitive), α-D-glucopyranose 1-phosphate (competitive), Cu+, coenzyme A (noncompetitive), Al3+; located in cytosol
   enzyme: phosphoglucomutase [Mycobacterium tuberculosis], encoded by pgmA (I6Y2G3); inhibited by β-D-fructose 2,6-bisphosphate (competitive); located in cytosol
   enzyme: phosphoglucomutase [Homo sapiens], encoded by PGM1 (P36871); cofactors: Mg2+; located in cytoplasm
   enzyme: phosphoglucomutase [Bifidobacterium longum], encoded by pgmA
   enzyme: phosphoglucomutase [Lactococcus lactis], encoded by pgmA
   enzyme: phosphoglucomutase [Solanum tuberosum], encoded by pgm II
   enzyme: phosphoglucomutase [Yersinia enterocolitica (type O:8)], encoded by pgm (A1JQP9)
4. α-D-glucopyranose 1-phosphate + UTP + H+ <=> UDP-α-D-glucose + diphosphate (EC 2.7.7.64, 2.7.7.9; GLUC1PURIDYLTRANS-RXN)
   enzyme: UDP-glucose pyrophosphorylase [Mus musculus], encoded by Ugp2 (Q91ZJ5)
   enzyme: UTP—glucose-1-phosphate uridylyltransferase [Escherichia coli], encoded by galU (b1236); cofactors: Mg2+; located in cytosol
   enzyme: UDP-glucose pyrophosphorylase, gene not recorded
   enzyme: UTP-glucose-1-phosphate uridylyltransferase [Bacillus subtilis], encoded by gtaB (BSU35670)
   enzyme: UTP:glucose-1-phosphate uridylyltransferase [Arabidopsis thaliana], encoded by AT5G52560 (At5g52560)
   enzyme: UDP-D-glucose pyrophosphorylase [Pisum sativum], encoded by USP (Q5W915); activated by Mg2+, Mn2+; inhibited by diphosphate
   enzyme: UTP--glucose-1-phosphate uridylyltransferase [Staphylococcus aureus], encoded by gtaB (SAOUHSC_02801)
   enzyme: UDP-glucose pyrophosphorylase [Leishmania major], encoded by USP (D3G6S4)
   enzyme: UDP-glucose pyrophosphorylase [Mycoplasma pneumoniae], encoded by galU (MPN_667)
   enzyme: UDP-glucose pyrophosphorylase [Arabidopsis thaliana], encoded by UGP (At3g03250)
   enzyme: UDP-glucose pyrophosphorylase [Homo sapiens], encoded by UGP2 (Q16851)
   enzyme: UTP--glucose-1-phosphate uridylyltransferase [Haloferax volcanii], encoded by aglF (HVO_1527)
   enzyme: glucose-1-phosphate uridylyltransferase [Arabidopsis thaliana], encoded by AT2G35020.1 (At2g35020)
   enzyme: UDP-glucose pyrophosphorylase [Saccharomyces cerevisiae], encoded by UGP1 (YKL035W); cofactors: Mg2+; inhibited by CDTA
   enzyme: UDP-galactose/glucose pyrophosphorylase [Cucumis melo], encoded by UGGPase (Q0GZS3)
5. UDP-α-D-glucose + H2O + 2 NAD+ => UDP-α-D-glucuronate + 2 NADH + 3 H+ (EC 1.1.1.22; UGD-RXN)
   enzyme: UDP-glucose dehydrogenase, gene not recorded
   enzyme: UDP-glucose 6-dehydrogenase [Bacillus subtilis], encoded by tuaD (BSU35580); located in cytosol
   enzyme: UDP-glucose 6-dehydrogenase [Streptococcus pneumoniae], encoded by ugd (Q57346)
   enzyme: UDP-glucose dehydrogenase, gene not recorded; inhibited by UDP-α-D-xylose (competitive), NADH (competitive), p-chloromercuribenzoate, UDP-α-D-glucuronate (competitive)
   enzyme: UDP-glucose 6-dehydrogenase [Haloferax volcanii], encoded by aglM (HVO_1531)
   enzyme: UDP-glucose dehydrogenase [Nicotiana tabacum], encoded by ADH2 (Q6IVK8)
   enzyme: UDP-glucose 6-dehydrogenase [Escherichia coli], encoded by ugd (b2028); activated by NADH; located in cytosol
   enzyme: UDP-glucose dehydrogenase [Mus musculus], encoded by Ugdh (O70475)
   follows step 2
6. UDP-α-D-glucuronate <=> UDP-α-D-galacturonate (EC 5.1.3.6; UDP-GLUCURONATE-4-EPIMERASE-RXN)
   enzyme: UDP-D-glucuronic acid 4-epimerase [Arabidopsis thaliana], encoded by GAE4 (At2g45310); inhibited by potassium chloride, UDP, sodium chloride, UDP-α-D-xylose, UDP-L-arabinose
   enzyme: UDP-glucuronate 4-epimerase [Streptococcus pneumoniae], encoded by gla (P96481); cofactors: NAD+; inhibited by UDP-α-D-xylose, UDP-α-D-galactose, UDP-α-D-glucose, UTP, UDP

Genes (34): glf, ugmA, galE, GALE, uge5, galE1, UGE1, ugeA, PGM2, PGM, PGM1, pgcA, algC, pgm, pgmA, pgm II, Ugp2, galU, gtaB, AT5G52560, USP, UGP, UGP2, aglF, AT2G35020.1, UGP1, UGGPase, tuaD, ugd, aglM, ADH2, Ugdh, GAE4, gla
